Organism: Streptococcus pneumoniae (strain ATCC BAA-255 / R6)

Sub-pathway: (S)-lactate from pyruvate
Step 1 of 1: L-lactate dehydrogenase, gene ldh (spr1100), UniProt P0A3N0, EC 1.1.1.27
  (S)-lactate + NAD(+) = pyruvate + NADH + H(+) [RHEA:23444]
  Regulation: Allosterically activated by fructose 1,6-bisphosphate (FBP).
  Location: Cytoplasm
  Evidence for the pathway: by sequence model

Pathway: pyruvate fermentation to lactate (fermentation) in Streptococcus pneumoniae (strain ATCC BAA-255 / R6).
